MNXR167732: reaction in the MetaNetX namespace

Reaction: (9Z)-octadecenoate + (9Z-octadecenoyl)-glycerol = 1,2-di-(9Z-octadecenoyl)-sn-glycerol + H2O
Not balanced or not checked.
Compounds:
- (9Z)-octadecenoate (MNXM1364393; chebi:30823), C18H33O2, charge -1, SMILES CCCCCCCC/C=C\CCCCCCCC(=O)[O-]
- (9Z-octadecenoyl)-glycerol (MNXM62427; chebi:75937), C3H6O3*2, charge 0, SMILES [*]OCC(CO)O[*]
- 1,2-di-(9Z-octadecenoyl)-sn-glycerol (MNXM741599; chebi:52333), C39H72O5, charge 0, SMILES CCCCCCCC/C=C\CCCCCCCC(=O)OC[C@H](CO)OC(=O)CCCCCCC/C=C\CCCCCCCC
- H2O (WATER; mnx:WATER), H2O, charge 0, SMILES [H]O[H]

The same reaction in each source database:
- Rhea 39935: 1,2-di-(9Z-octadecenoyl)-sn-glycerol + H2O = (9Z-octadecenoyl)-glycerol + (9Z)-octadecenoate + H(+)
